Regulator: CyclinD/CDK4
Type: complex
Organism: Homo sapiens
Identifier: SIGNOR-C18
Members: CDK4, CCND1

Targets:
1. CyclinD/CDK4 (complex) up-regulates G0/G1_transition (phenotype) (indirect). PMID 12640120
2. CyclinD/CDK4 (complex) down-regulates MEF2A by binding. PMID 21902831
3. CyclinD/CDK4 (complex) down-regulates MEF2C by binding. PMID 21902831
4. CyclinD/CDK4 (complex) down-regulates MEF2D by binding. PMID 21902831
5. CyclinD/CDK4 (complex) down-regulates MYOD1 by binding. PMID 21902831
6. CyclinD/CDK4 (complex) down-regulates MYOG by binding. PMID 21902831
7. CyclinD/CDK4 (complex) up-regulates the activity of KAT2A by phosphorylation at Ser372, Thr272. PMID 24870244
8. CyclinD/CDK4 (complex) up-regulates the activity of TSC2 by phosphorylation at Ser1452, Ser1217. PMID 32294430
9. CyclinD/CDK4 (complex) up-regulates the activity of UBTF by phosphorylation at Ser484. PMID 10202152
10. CyclinD/CDK4 (complex) up-regulates the activity of UNG by phosphorylation at Ser12, Ser23, Ser14, Thr60. PMID 18079698
11. CyclinD/CDK4 (complex) down-regulates BRCA1 by phosphorylation at Ser632. PMID 17334399
12. CyclinD/CDK4 (complex) destabilizes CDC25A by phosphorylation at Ser88, Ser40. PMID 28192398
13. CyclinD/CDK4 (complex) destabilizes MEF2D by phosphorylation at Ser98, Ser110. PMID 25733682
14. CyclinD/CDK4 (complex) down-regulates RASSF1 by phosphorylation at Ser207. PMID 18071316
15. CyclinD/CDK4 (complex) down-regulates the activity of RB1 by phosphorylation at Ser780, Thr356, Ser788, Thr826, Ser795, Thr5. PMID 23336272, PMID 9139732
16. CyclinD/CDK4 (complex) down-regulates RUNX3 by phosphorylation at Ser356. PMID 19351720